Curated chemical-gene interactions, Comparative Toxicogenomics Database
Organism: Mus musculus

Effects on cell and tissue processes:
- the compound results in increased apoptotic process, in Mammary Glands, Animal, Cell Line, Tumor (PMID 31194954)
- [the compound results in increased negative regulation of mitotic cell cycle] which results in decreased G1 phase, in Mammary Glands, Animal, Cell Line, Tumor (PMID 31194954)
- [the compound results in increased negative regulation of mitotic cell cycle] which results in decreased G2/M transition of mitotic cell cycle, in Mammary Glands, Animal, Cell Line, Tumor (PMID 31194954)
- the compound results in decreased L-aspartate:2-oxoglutarate aminotransferase activity, in Mammary Glands, Animal (PMID 31194954)
- the compound results in increased negative regulation of mitotic cell cycle, in Mammary Glands, Animal, Cell Line, Tumor (PMID 31194954)
- [the compound results in increased negative regulation of mitotic cell cycle] which results in decreased S phase, in Mammary Glands, Animal, Cell Line, Tumor (PMID 31194954)

Compound: beta-2-himachalen-6-ol (MeSH C000617228)
